Myosin regulatory light chain 2, ventricular/cardiac muscle isoform (MYL2, UniProt P10916)

Organism: Homo sapiens

Regulation:
Myosin light chain kinase, smooth muscle activates (+) Myosin regulatory light chain 2, ventricular/cardiac muscle isoform
Protein phosphatase 1 regulatory subunit 12B activates (+) Myosin regulatory light chain 2, ventricular/cardiac muscle isoform